Drug: Pimodivir hydrochloride (USAN)
KEGG drug D11367
Also called: Pimodivir hydrochloride hemihydrate

## Properties
Formula: (C20H19F2N5O2)2. 2HCl. H2O
Exact mass: 888.2653
Mol weight: 889.72

## Efficacy
Antiviral

## Targets
Influenza polymerase basic protein 2

## Pathways of the targets
Viral genome structure (ko03230)
Viral replication (ko03240)
Influenza A (ko05164)

## Classification
Antimicrobials > Antivirals > Genome replication inhibitor > Other inhibitor

## Comment
Treatment of influenza A
Chemical structure group: DG02998

## Cross-references
CAS: 1777721-70-6
PubChem: 384585345
